Hypochlorous acid (cpd20945) in ModelSEED biochemistry

formula HClO, charge 0, mass 52.0; SMILES OCl; InChIKey QWPPOHNGKGFGJK-UHFFFAOYSA-N

Synonyms: Chlor(I)-saeure; HClO; HOCl; Hypochlorite; [ClOH]; chloranol; hydroxidochlorine; hypochloric acid

KEGG C19697; MetaCyc CPD-12799; ChEBI 24757

Formed in:
- H2O2 + H+ + Cl- <=> H2O + Hypochlorous acid (rxn16408, EC 1.11.2.2)
- Hypochlorous acid [inside] <=> Hypochlorous acid [outside] (rxn39138)
Consumed in:
- H+ + Hypochlorous acid + RH <=> H2O + Chlorides (rxn22166, EC 1.11.2.-)
- H+ + RH + Hypochlorous acid <=> H2O + Chlorides (rxn40982)